Equation: dCTP + H2O = dCMP + diphosphate + H(+)
Left side:
- dCTP [dCTP(4−)]: CHEBI:61481; formula C9H12N3O13P3, charge -4; SMILES Nc1ccn([C@H]2C[C@H](O)[C@@H](COP(=O)([O-])OP(=O)([O-])OP(=O)([O-])[O-])O2)c(=O)n1
- H2O [water]: CHEBI:15377; formula H2O, charge 0; SMILES O
Right side:
- dCMP [2'-deoxycytosine 5'-monophosphate(2−)]: CHEBI:57566; formula C9H12N3O7P, charge -2; SMILES Nc1ccn([C@H]2C[C@H](O)[C@@H](COP(=O)([O-])[O-])O2)c(=O)n1
- diphosphate [diphosphate(3−)]: CHEBI:33019; formula HO7P2, charge -3; SMILES O=P([O-])([O-])OP(=O)([O-])O
- H(+) [hydron]: CHEBI:15378; formula H, charge 1; SMILES [H+]
Reaction SMILES (left to right): NC1=NC(=O)N([C@H]2C[C@H](O)[C@@H](COP(=O)([O-])OP(=O)([O-])OP(=O)([O-])[O-])O2)C=C1.[H]O[H]>>NC1=NC(=O)N([C@H]2C[C@H](O)[C@@H](COP(=O)([O-])[O-])O2)C=C1.O=P([O-])([O-])OP(=O)([O-])O.[H+]
Status: approved, chemically balanced.
Specific form of: a 2'-deoxyribonucleoside 5'-triphosphate + H2O = a 2'-deoxyribonucleoside 5'-phosphate + diphosphate + H(+) (RHEA:44644)

Enzymes curated in Swiss-Prot (49 proteins, 48 organisms):
- Escherichia coli (strain K12): nudI (P52006; experimental; PMID:16766526); nudG (P77788; experimental; PMID:11053429, PMID:12509230, PMID:15381107, PMID:15823026)
- Homo sapiens (Human): DCTPP1 (Q9H773; experimental; PMID:24467396)
- Mus musculus (Mouse): Dctpp1 (Q9QY93; experimental; PMID:17320107, PMID:19220460)
- Bos taurus (Bovine): DCTPP1 (Q32KY6; by similarity)
- Enterobacter sp. (strain 638): nudI (A4WDK7; by sequence model)
- Enterobacteria phage LZ5 (Bacteriophage LZ5): 56 (Q94MV8)
- Enterobacteria phage T4 (Bacteriophage T4): 56 (P39262)
- Escherichia coli (strain 55989 / EAEC): nudI (B7LAR6; by sequence model)
- Escherichia coli (strain ATCC 8739 / DSM 1576 / NBRC 3972 / NCIMB 8545 / WDCM 00012 / Crooks): nudI (B1IXT6; by sequence model)
- Escherichia coli (strain K12 / DH10B): nudI (B1X8W4; by sequence model)
- Escherichia coli (strain K12 / MC4100 / BW2952): nudI (C4ZU93; by sequence model)
- Escherichia coli (strain SE11): nudI (B6I7J4; by sequence model)
- Escherichia coli (strain SMS-3-5 / SECEC): nudI (B1LLK5; by sequence model)
- Escherichia coli (strain UTI89 / UPEC): nudI (Q1R9G4; by sequence model)
- Escherichia coli O127:H6 (strain E2348/69 / EPEC): nudI (B7UFR3; by sequence model)
- Escherichia coli O139:H28 (strain E24377A / ETEC): nudI (A7ZP69; by sequence model)
- Escherichia coli O157:H7: nudI (Q8XE00; by sequence model)
- Escherichia coli O17:K52:H18 (strain UMN026 / ExPEC): nudI (B7N5L6; by sequence model)
- Escherichia coli O1:K1 / APEC: nudI (A1ADA3; by sequence model)
- Escherichia coli O45:K1 (strain S88 / ExPEC): nudI (B7MG18; by sequence model)
- Escherichia coli O6:H1 (strain CFT073 / ATCC 700928 / UPEC): nudI (Q8FFM5; by sequence model)
- Escherichia coli O6:K15:H31 (strain 536 / UPEC): nudI (Q0TFJ1; by sequence model)
- Escherichia coli O7:K1 (strain IAI39 / ExPEC): nudI (B7NN72; by sequence model)
- Escherichia coli O8 (strain IAI1): nudI (B7M5T3; by sequence model)
- Escherichia coli O81 (strain ED1a): nudI (B7MXT2; by sequence model)
- Escherichia coli O9:H4 (strain HS): nudI (A8A2B8; by sequence model)
- Escherichia fergusonii (strain ATCC 35469 / DSM 13698 / CCUG 18766 / IAM 14443 / JCM 21226 / LMG 7866 / NBRC 102419 / NCTC 12128 / CDC 0568-73): nudI (B7LM80; by sequence model)
- Klebsiella pneumoniae subsp. pneumoniae (strain ATCC 700721 / MGH 78578): nudI (A6TBV3; by sequence model)
- Klebsiella variicola (strain 342) (Klebsiella pneumoniae): nudI (B5XNX5; by sequence model)
- Rattus norvegicus (Rat): Dctpp1 (Q91VC0; by similarity)
- Salmonella agona (strain SL483): nudI (B5EZH4; by sequence model)
- Salmonella arizonae (strain ATCC BAA-731 / CDC346-86 / RSK2980): nudI (A9MJC8; by sequence model)
- Salmonella choleraesuis (strain SC-B67): nudI (Q57M59; by sequence model)
- Salmonella dublin (strain CT_02021853): nudI (B5FNT5; by sequence model)
- Salmonella enteritidis PT4 (strain P125109): nudI (B5R268; by sequence model)
- Salmonella gallinarum (strain 287/91 / NCTC 13346): nudI (B5RCC0; by sequence model)
- Salmonella heidelberg (strain SL476): nudI (B4TBG2; by sequence model)
- Salmonella newport (strain SL254): nudI (B4SYW7; by sequence model)
- Salmonella paratyphi A (strain AKU_12601): nudI (B5BCQ0; by sequence model)
- Salmonella paratyphi A (strain ATCC 9150 / SARB42): nudI (Q5PC77; by sequence model)
- Salmonella paratyphi B (strain ATCC BAA-1250 / SPB7): nudI (A9N5B7; by sequence model)
- Salmonella paratyphi C (strain RKS4594): nudI (C0Q073; by sequence model)
- Salmonella schwarzengrund (strain CVM19633): nudI (B4TPH8; by sequence model)
- Salmonella typhi: nudI (Q8Z544; by sequence model)
- Salmonella typhimurium (strain LT2 / SGSC1412 / ATCC 700720): nudI (Q8ZNF5; by sequence model)
- Shigella flexneri: nudI (Q83KB9; by sequence model)
- Shigella flexneri serotype 5b (strain 8401): nudI (Q0T2N2; by sequence model)
- Shigella sonnei (strain Ss046): nudI (Q3YZV5; by sequence model)

Literature: PMID:11053429, PMID:12218018

Enzyme classification: EC 3.6.1.12, dCTP diphosphatase; EC 3.6.1.65, (d)CTP diphosphatase; EC 3.6.1.9, nucleotide diphosphatase
Gene Ontology function: GO:0047840 dCTP diphosphatase activity
Cross-references: EcoCyc DCTP-PYROPHOSPHATASE-RXN; MetaCyc DCTP-PYROPHOSPHATASE-RXN; KEGG R01668
Rhea entry RHEA:22636.
